CDH23 (cadherin-related 23)
Signalling relations curated in SPIKE. Organism: Homo sapiens.

- Interacts with: USH1C (IP) [PMID 15590703, 16713569]; MAGI1 [PMID 18971469]; MYO1C [PMID 17050716]